Organism: Homo sapiens
Assembly: Heterodimer

Components:
- MPC2 (Mitochondrial pyruvate carrier 2, UniProt O95563), 1 copy
- MPC1 (Mitochondrial pyruvate carrier 1, UniProt Q9Y5U8), 1 copy

Disease: Mitochondrial pyruvate carrier deficiency [MONDO:0013877]: An autosomal recessive metabolic disorder characterized by severely delayed psychomotor development, mild dysmorphic features, hepatomegaly, marked metabolic acidosis, hyperlactacidemia with normal lactate/pyruvate, and encephalopathy. Some patients have epilepsy and peripheral neuropathy.
Reactome: R-HSA-2512902
PDB structures: 9o9s, 9o9t, 8yw6, 9knw, 8yw9, 8yw8, 9kny, 9knx
EMDB maps: EMD-70261, EMD-70262, EMD-39625, EMD-39624, EMD-39626, EMD-62466, EMD-62465, EMD-62464
hu.MAP: huMAP3_12197.1
Evidence: physical interaction evidence used in manual assertion (ECO:0000353)
References: PMID 40691140, PMID 40101766, PMID 37366179, PMID 32403431

Complex: Mitochondrial pyruvate carrier complex
Complex Portal accession: CPX-6154
Also called: Pyruvate import complex; MPC complex

Regulates the uptake of pyruvate from the mitochondrial intermembrane space into the mitochondrial matrix.

Gene Ontology: mitochondrial inner membrane (GO:0005743); pyruvate transmembrane transporter activity (GO:0050833); mitochondrial pyruvate transmembrane transport (GO:0006850); inner mitochondrial membrane protein complex (GO:0098800)